BRCA1-A complex
Type: complex
Organism: Homo sapiens
Identifier: SIGNOR-C296
Members: BRCC3, ABRAXAS1, UIMC1, BABAM1, BABAM2, BRCA1-BARD1 complex

Targets:
1. BRCA1-A complex (complex) down-regulates DNA_repair (phenotype) (indirect). PMID 25400280